IMP biosynthesis via de novo pathway in Staphylococcus aureus (strain Mu3 / ATCC 700698)

Class: Purine metabolism

Sub-pathway: 5-amino-1-(5-phospho-D-ribosyl)imidazole from N(2)-formyl-N(1)-(5-phospho-D-ribosyl)glycinamide
Step 1 of 2: Phosphoribosylformylglycinamidine synthase subunit PurL, gene purL (SAHV_1061), UniProt A7X0W1, EC 6.3.5.3
  N(2)-formyl-N(1)-(5-phospho-beta-D-ribosyl)glycinamide + L-glutamine + ATP + H2O = 2-formamido-N(1)-(5-O-phospho-beta-D-ribosyl)acetamidine + L-glutamate + ADP + phosphate + H(+) [RHEA:17129]
  Location: Cytoplasm
  Evidence for the pathway: by sequence model
Step 2 of 2: Phosphoribosylformylglycinamidine cyclo-ligase, gene purM (SAHV_1063), UniProt A7X0W4, EC 6.3.3.1
  2-formamido-N(1)-(5-O-phospho-beta-D-ribosyl)acetamidine + ATP = 5-amino-1-(5-phospho-beta-D-ribosyl)imidazole + ADP + phosphate + H(+) [RHEA:23032]
  Location: Cytoplasm
  Evidence for the pathway: by sequence model

Sub-pathway: 5-amino-1-(5-phospho-D-ribosyl)imidazole-4-carboxamide from 5-amino-1-(5-phospho-D-ribosyl)imidazole-4-carboxylate
Step 1 of 2: Phosphoribosylaminoimidazole-succinocarboxamide synthase, gene purC (SAHV_1058), UniProt A7X0V7, EC 6.3.2.6
  5-amino-1-(5-phospho-D-ribosyl)imidazole-4-carboxylate + L-aspartate + ATP = (2S)-2-[5-amino-1-(5-phospho-beta-D-ribosyl)imidazole-4-carboxamido]succinate + ADP + phosphate + 2 H(+) [RHEA:22628]
  Evidence for the pathway: by sequence model
